Pathway figure: Small GTPases of the Ras superfamily regulate intestinal epithelial homeostasis and barrier function via common and unique mechanisms
Paper: Small GTPases of the Ras superfamily regulate intestinal epithelial homeostasis and barrier function via common and unique mechanisms. Alí Francisco Citalán-Madrid, et al. Tissue Barriers. 2013 Dec 1;1(5):e26938. PMC3942330
Automatic matches of the figure's words to Homo sapiens gene names (unchecked): EGF, EGFR, RAC1, AKT1, SRC, NOX1, CASP3, CASP9

Caption: Figure 4. Rac1-mediated signaling pathways regulating intestinal epithelial homeostasis. Cartoon depicting molecular mechanisms employed by Rac1 to control intestinal epithelial barrier integrity. Arrows indicate activation and lines with bars inhibition. Each color represents a separate pathway. Question marks indicate known outcomes by yet undefined mechanisms. For details see text.
